NEIL3 (nei endonuclease VIII-like 3 (E. coli))
Signalling relations curated in SPIKE. Organism: Homo sapiens.

Member of: DNA glycosylases (family)